Ortholog: vacuolar iron transporter family protein
KEGG ortholog K22736
Symbol: VIT

Functional classification:
* KEGG Orthology (KO) > Brite Hierarchies > Protein families: signaling and cellular processes > Transporters
* Transporters > Other transporters > Electrochemical potential-driven transporters

Genes in model organisms:
* Saccharomyces cerevisiae (budding yeast): CCC1
* Arabidopsis thaliana (thale cress): AT1G21140, AT1G76800, VIT1, AT3G25190, AT3G43630, AT3G43660
* Schizosaccharomyces pombe (fission yeast): pcl1
* Oryza sativa japonica (Japanese rice): 107282079, 4330135, OsJ_15080, 4336526, OsJ_16707, OsJ_29262
* Pseudomonas aeruginosa PAO1: PA3851

Cross-references:
* COG: COG1814
* TC: 2.A.89.1 2.A.89.3

References:
* Kim SA et al. Localization of iron in Arabidopsis seed requires the vacuolar membrane transporter VIT1. Science 314:1295-8 (2006) doi:10.1126/science.1132563
* Pozos TC et al. The product of HUM1, a novel yeast gene, is required for vacuolar Ca2+/H+ exchange and is related to mammalian Na+/Ca2+ exchangers. Mol Cell Biol 16:3730-41 (1996) PMID:8668190
* Gollhofer J et al. Members of a small family of nodulin-like genes are regulated under iron deficiency in roots of Arabidopsis thaliana. Plant Physiol Biochem 49:557-64 (2011) doi:10.1016/j.plaphy.2011.02.011
